# RERE (arginine-glutamic acid dipeptide repeats)

Organism: Homo sapiens
Source: CollecTRI
Content: signed transcription factor to target gene interactions collected from curated and text-mined resources

Targets with no sign in the literature, counted as activated by default (4):
- APOB (apolipoprotein B): ExTRI; PMID 2039496
- ARG1 (arginase 1): ExTRI; PMID 12024017
- CD34 (CD34 molecule): ExTRI; PMID 12384146
- RARB (retinoic acid receptor beta): ExTRI; PMID 20164929
